Impact of kynurenine metabolites on B and T cells in multiple sclerosis and allergies
Impact of kynurenine metabolites on B and T cells in multiple sclerosis and allergies. Ivana Stanković Matić, et al. IBRO Neurosci Rep. 2025 Dec;19(NA). PMC12597303, F3

Tryptophan catabolism pathways: kynurenine, serotonin and indole, with key enzymes: TDO, tryptophan-2,3-dioxygenase; IDO, indoleamine-2,3-dioxygenase; KAT, kynurenine-aminotransferase; KMO, kynurenine-monooxygenase; TPH1/2, tryptophan-hydroxylase1/2; AAAD, ArAT, aromatic amino acid decarboxylase and aminotransferase; and metabolites: 3-HK, 3-hydroxykynurenine; 3-HAA, 3-hydroxyanthranilic acid; XA, xanthurenic acid; NAD+, nicotinamide adenine dinucleotide; IAA, indole-3-acetic acid; IAId, indole-3-aldehyde; IAM, indole-3-acetamide; 5-HTP, 5-hydroxytryptophan and 5-HIAA, 5-hydroxyindoleacetic acid

Text mining of the figure suggests these Homo sapiens genes: KATNB1, F11R, TSTD1, IDO1, DLX3, TDO2, TPH1, TPH2, DGAT1, DGAT2, AWAT2, TNFRSF9
